A drug

Properties:
  Component: Isopropylantipyrine, Ergotamine tartrate, Anhydrous caffeine

Efficacy:
  Antimigraine

Metabolism:
  Enzyme: CYP3A4

Class:
  Neuropsychiatric agent
  DG01964  Ergot alkaloid
  DG01982  Antimigraine, ergot alkaloid
  Metabolizing enzyme substrate
  DG01633  CYP3A/CYP3A4 substrate
  DG02913  CYP3A4 substrate

This drug is Isopropylantipyrine, ergotamine tartrate and anhydrous caffeine.
KEGG drug D07585
Also called: Cleamine A (TN)

Classification:
  Anatomical Therapeutic Chemical (ATC) classification > N NERVOUS SYSTEM > N02 ANALGESICS > N02C ANTIMIGRAINE PREPARATIONS > N02CA Ergot alkaloids > N02CA52 Ergotamine, combinations excl. psycholeptics
  Therapeutic category of drugs in Japan > 1  Agents affecting nervous system and sensory organs > 11  Agents affecting central nervous system > 114  Antipyretics and analgesics, anti-inflammatory agents > 1149  Others
  Drug groups > Neuropsychiatric agent > DG01964  Ergot alkaloid > DG01982  Antimigraine, ergot alkaloid
  Drug groups > Metabolizing enzyme substrate > DG01633  CYP3A/CYP3A4 substrate > DG02913  CYP3A4 substrate
  Drug metabolizing enzymes and transporters [br08309.html] > Drug metabolizing enzymes

Comment:
  Ergotamine is primarily metabolized by CYP3A4.
  Therapeutic category: 1149
  ATC code: N02CA52
  Product: D07585<JP>

Cross-references:
  PubChem: 96024447
